Curated chemical-gene interactions, Comparative Toxicogenomics Database
Organism: Bos taurus

Effects on cell and tissue processes:
- Copper Sulfate inhibits the reaction [[[Ditiocarb co-treated with the compound] results in decreased trans-synaptic signaling by nitric oxide] which results in decreased positive regulation of relaxation of muscle], in Penis, Muscles (PMID 9630350)
- [[Ditiocarb co-treated with the compound] results in decreased trans-synaptic signaling by nitric oxide] which results in decreased positive regulation of relaxation of muscle, in Penis, Muscles (PMID 9630350)
- manganese chloride inhibits the reaction [[[Ditiocarb co-treated with the compound] results in decreased trans-synaptic signaling by nitric oxide] which results in decreased positive regulation of relaxation of muscle], in Penis, Muscles (PMID 9630350)
- Mn(III) 5,10,15,20-tetrakis(N-methylpyridinium-2-yl)porphyrin inhibits the reaction [[[Ditiocarb co-treated with the compound] results in decreased trans-synaptic signaling by nitric oxide] which results in decreased positive regulation of relaxation of muscle], in Penis, Muscles (PMID 9630350)
- SOD1 protein inhibits the reaction [[[Ditiocarb co-treated with the compound] results in decreased trans-synaptic signaling by nitric oxide] which results in decreased positive regulation of relaxation of muscle], in Penis, Muscles (PMID 9630350)
- Copper Sulfate inhibits the reaction [[Ditiocarb co-treated with the compound] results in decreased trans-synaptic signaling by nitric oxide], in Penis, Muscles (PMID 9630350)
- [Ditiocarb co-treated with the compound] results in decreased trans-synaptic signaling by nitric oxide, in Penis, Muscles (PMID 9630350)
- manganese chloride inhibits the reaction [[Ditiocarb co-treated with the compound] results in decreased trans-synaptic signaling by nitric oxide], in Penis, Muscles (PMID 9630350)
- Mn(III) 5,10,15,20-tetrakis(N-methylpyridinium-2-yl)porphyrin inhibits the reaction [[Ditiocarb co-treated with the compound] results in decreased trans-synaptic signaling by nitric oxide], in Penis, Muscles (PMID 9630350)
- SOD1 protein inhibits the reaction [[Ditiocarb co-treated with the compound] results in decreased trans-synaptic signaling by nitric oxide], in Penis, Muscles (PMID 9630350)

Compound: 6-anilino-5,8-quinolinedione (MeSH C041715)
